OptFlux repository model iRsp1095: Cysteine and methionine metabolism
Organism: an organism that the file does not name
18 reactions.

1. homoserine O-succinyltransferase (RXN0159)
   Succinyl-CoA + L-Homoserine => O-Succinyl-L-homoserine + CoA  (cytosol)

2. cystathionine gamma-synthase (RXN0160)
   H2O + O-Succinyl-L-homoserine => NH3 + 2-Oxobutanoate + Succinate + H  (cytosol)

3. cystathionine gamma-synthase (RXN0163)
   Hydrogensulfide + O-Succinyl-L-homoserine <=> Succinate + H + L-Homocysteine  (cytosol)

4. cystathionine gamma-synthase (RXN0161)
   L-Cysteine + O-Succinyl-L-homoserine <=> Succinate + H + L-Cystathionine  (cytosol)

5. cystathionine gamma-synthase (RXN1095)
   H2O + L-Cystathionine => NH3 + 2-Oxobutanoate + L-Cysteine  (cytosol)

6. O-acetylhomoserine sulfhydrylase (RXN0167)
   Thiosulfate + O-Acetyl-L-serine + Thioredoxin <=> Sulfite + L-Cysteine + H + Acetate + Thioredoxindisulfide  (cytosol)

7. cystathionine gamma-synthase (RXN0165)
   O-Acetyl-L-homoserine + Selenocysteine <=> H + Acetate + Selenocystathionine  (cytosol)

8. thiosulfate sulfurtransferase, rhodanese-like (RXN1086)
   Sulfite + Mercaptopyruvate <=> Thiosulfate + Pyruvate  (cytosol)

9. cystathionine gamma-synthase (RXN0162)
   O-Acetyl-L-homoserine + L-Cysteine => H + Acetate + L-Cystathionine  (cytosol)

10. methionine synthase I (RXN0155)
   L-Homocysteine + 5-Methyltetrahydrofolate <=> H + Tetrahydrofolate + L-Methionine  (cytosol)

11. O-succinylhomoserine sulfhydrylase (RXN1096)
   H2O + L-Methionine => NH3 + 2-Oxobutanoate + Methanethiol  (cytosol)

12. S-adenosylmethionine synthetase (RXN0149)
   H2O + L-Methionine + ATP => Diphosphate + S-Adenosyl-L-methionine + H + Orthophosphate  (cytosol)

13. S-adenosyl-L-homocysteine hydrolase (RXN0150)
   S-Adenosyl-L-homocysteine + H2O <=> Adenosine + L-Homocysteine  (cytosol)

14. RXN1294
   Betaine + L-Homocysteine => L-Methionine + N,N-Dimethylglycine  (cytosol)

15. serine O-acetyltransferase (RXN0153)
   L-Serine + Acetyl-CoA => O-Acetyl-L-serine + CoA  (cytosol)

16. cysteine synthase (RXN0154)
   O-Acetyl-L-serine + Hydrogensulfide => L-Cysteine + H + Acetate  (cytosol)

17. RXN1403
   L-Homoserine + Acetyl-CoA <=> O-Acetyl-L-homoserine + CoA  (cytosol)

18. O-acetylhomoserine sulfhydrylase (RXN0166)
   O-Acetyl-L-homoserine + Hydrogensulfide => H + Acetate + L-Homocysteine  (cytosol)